Reaction: Delphinidin + NADP+ <-> H+ + NADPH + (-)-Epigallocatechin (SABIO-RK)

Arabidopsis thaliana: anthocyanidin reductase (EC 1.3.1.77), BAN (Q9SEV0). Source: Anthocyanidin reductases from Medicago truncatula and Arabidopsis thaliana (PMID 14725861).
  Delphinidin + NADP+ => NADPH + (-)-Epigallocatechin + H+; rate law Michaelis-Menten; recombinant; pH 7, 55 °C; Km(Delphinidin) 1.78e-05 ± 1.5e-06 M, concentration(unknown compound) 0.5 mg/ml, concentration(NADPH) 0.002 M, kcat/Km(Delphinidin) 3000 M^-1 s^-1, concentration(Delphinidin) 0 to 0.0003 M, Vmax 1.5e-08 ± 3.333e-10 mol s^-1 g^-1, kcat 0.05833 s^-1
Medicago truncatula: anthocyanidin reductase (EC 1.3.1.77), MTR_4g092080 (Q84XT1). Source: Anthocyanidin reductases from Medicago truncatula and Arabidopsis thaliana (PMID 14725861).
  NADP+ + Delphinidin => (-)-Epigallocatechin + H+ + NADPH; rate law Michaelis-Menten; recombinant; pH 7, 45 °C; concentration(NADPH) 0.002 M, kcat/Km(Delphinidin) 2.7e+04 M^-1 s^-1, Km(Delphinidin) 4.98e-05 ± 1.08e-05 M, concentration(Delphinidin) 0 to 0.0003 M, concentration(unknown compound) 0.5 mg/ml, Vmax 1.01e-06 mol s^-1 g^-1, kcat 1.338 s^-1